MNXR100641: DM hista

Reaction: histamine [side 1] = histamine [side 2]
Mass and charge balanced. Transport between compartments.
Compounds:
- histamine (MNXM635; chebi:58432), C5H10N3, charge 1, SMILES [NH3+]CCC1=CNC=N1

The same reaction in each source database:
- BiGG DM_hista_c (DM hista): Histamine extracellular [model boundary] = Histamine extracellular [cytosol]
- BiGG EX_hista_e (Histamine exchange): Histamine extracellular [model boundary] = Histamine extracellular [extracellular]
- BiGG HISTAtu (Histamine uniport): Histamine extracellular [cytosol] = Histamine extracellular [extracellular]
- Rhea 73879: histamine(out) = histamine(in)
- VMH HISTAtex: Histamine [extracellular] => Histamine [periplasm]
- VMH HISTAtu: Histamine [extracellular] => Histamine [cytosol]
